One subsystem of Curated model of A. baumannii ATCC 19606 (BioModels MODEL2406250008), a genome-scale metabolic model of Acinetobacter baumannii ATCC 19606 = CIP 70.34 = JCM 6841: 5 reactions and 3 genes.

- Chorismate -> 4-Hydroxybenzoate + Pyruvate in the cytoplasm. Chorismate pyruvate-lyase (4-hydroxybenzoate-forming) (EC 4.1.3.40), encoded by PROKKA_02199.
- (1R,6R)-6-Hydroxy-2-succinylcyclohexa-2,4-diene-1-carboxylate -> 2-Succinylbenzoate + H2O in the cytoplasm. (1R,6R)-6-hydroxy-2-succinylcyclohexa-2,4-diene-1-carboxylate hydrolyase (2-succinylbenzoate-forming) (EC 4.2.1.113), no gene assigned.
- 2-Succinylbenzoate + ATP + CoA -> AMP + Diphosphate + 2-Succinylbenzoyl-CoA in the cytoplasm. O-Succinylbenzoate:CoA ligase (AMP-forming) (EC 6.2.1.26), no gene assigned.
- 1,4-Dihydroxy-2-naphthoate + all-trans-Octaprenyl diphosphate -> Diphosphate + CO2 + 2-Demethylmenaquinone in the cytoplasm. all-trans-polyprenyl diphosphate:1,4-dihydroxy-2-naphthoate polyprenyltransferase (EC 2.5.1.74), encoded by PROKKA_02200.
- 2-Phytyl-1,4-naphthoquinone + S-Adenosyl-L-methionine -> Phylloquinone + S-Adenosyl-L-homocysteine in the cytoplasm. menaquinone biosynthesis methyltransferase (EC 2.1.1.163), encoded by PROKKA_00776.

Subsystem: Ubiquinone and other terpenoid-quinone biosynthesis; rn01100 Metabolic pathways; rn01110 Biosynthesis of secondary metabolites